One subsystem of Published model iMO1056, a genome-scale metabolic model of Pseudomonas aeruginosa PAO1: 1 reaction and 1 gene.
The model file names no subsystems; reactions are grouped by the subsystem or pathway that their identifiers have in BiGG, VMH, KEGG or MetaCyc, so a group may be only a fragment of its pathway.

- N-Acetyl-D-muramoyl-L-alanine + H2O → N-Acetyl-D-muramoate + L-Alanine in the cytosol. N-acetylmuramoyl-L-alanine amidase (EC 3.5.1.28), encoded by amiB [PA4947].

Subsystem: Peptidoglycan biosynthesis